Left side:
- 3'-GMP [guanosine 3'-monophosphate(2−)]: CHEBI:60732; formula C10H12N5O8P, charge -2; SMILES Nc1nc2c(ncn2[C@@H]2O[C@H](CO)[C@@H](OP(=O)([O-])[O-])[C@H]2O)c(=O)[nH]1
- H2O [water]: CHEBI:15377; formula H2O, charge 0; SMILES O
Right side:
- guanosine: CHEBI:16750; formula C10H13N5O5, charge 0; SMILES Nc1nc2c(ncn2[C@@H]2O[C@H](CO)[C@@H](O)[C@H]2O)c(=O)[nH]1
- phosphate [hydrogenphosphate]: CHEBI:43474; formula HO4P, charge -2; SMILES O=P([O-])([O-])O
Reaction SMILES (left to right): NC1=NC2=C(N=CN2[C@@H]2O[C@H](CO)[C@@H](OP(=O)([O-])[O-])[C@H]2O)C(=O)N1.[H]O[H]>>NC1=NC2=C(N=CN2[C@@H]2O[C@H](CO)[C@@H](O)[C@H]2O)C(=O)N1.O=P([O-])([O-])O
Status: approved, chemically balanced.

These participants make up RHEA:27862: 3'-GMP + H2O = guanosine + phosphate
Gene Ontology function: GO:0008254 3'-nucleotidase activity
Cross-references: KEGG R02148; MetaCyc RXN-14124
Specific form of: a ribonucleoside 3'-phosphate + H2O = a ribonucleoside + phosphate (RHEA:10144)
